MNXR174501: aralkyl acylamidase

Reaction: acetate (MNXM26) + Arylalkylamines (MNXM491615) = N-Acetylarylalkylamines (MNXM735449) + H2O (WATER)
Not balanced or not checked.
EC numbers: 3.5.1.76 (arylalkyl acylamidase)

The same reaction in each source database:
- ModelSEED rxn18168 (aralkyl acylamidase; 3.5.1.76-RXN.c; N-acetylarylalkylamine amidohydrolase; arylalkyl acylamidase): H2O + N-Acetylarylalkylamines = Acetate + Arylalkylamines
